Dimethylallyl diphosphate biosynthesis in Yersinia pseudotuberculosis serotype IB (strain PB1/+)

Class: Isoprenoid biosynthesis

Sub-pathway: dimethylallyl diphosphate from (2E)-4-hydroxy-3-methylbutenyl diphosphate
Step 1 of 1: 4-hydroxy-3-methylbut-2-enyl diphosphate reductase, gene ispH (YPTS_0644), UniProt B2K3M9, EC 1.17.7.4
  isopentenyl diphosphate + 2 oxidized [2Fe-2S]-[ferredoxin] + H2O = (2E)-4-hydroxy-3-methylbut-2-enyl diphosphate + 2 reduced [2Fe-2S]-[ferredoxin] + 2 H(+) [RHEA:24488]
  dimethylallyl diphosphate + 2 oxidized [2Fe-2S]-[ferredoxin] + H2O = (2E)-4-hydroxy-3-methylbut-2-enyl diphosphate + 2 reduced [2Fe-2S]-[ferredoxin] + 2 H(+) [RHEA:24825]
  Cofactors: [4Fe-4S] cluster
  Function: Catalyzes the conversion of 1-hydroxy-2-methyl-2-(E)-butenyl 4-diphosphate (HMBPP) into a mixture of isopentenyl diphosphate (IPP) and dimethylallyl diphosphate (DMAPP). Acts in the terminal step of the DOXP/MEP pathway for isoprenoid precursor biosynthesis.
  Evidence for the pathway: by sequence model
